Data on one enzyme class from the literature (BRENDA)
Reaction: [glycine cleavage system H]-N6-octanoyl-L-lysine + a [lipoyl-carrier protein] = glycine cleavage system H + a [lipoyl-carrier protein]-N6-octanoyl-L-lysine

Natural substrates and products:
- [glycine cleavage system H]-N6-octanoyl-L-lysine + a [lipoyl-carrier protein] -> glycine cleavage system H + a [lipoyl-carrier protein]-N6-octanoyl-L-lysine (the enzyme LipL is essential to modify E2 subunits of branched chain ketoacid and pyruvate dehydrogenases during lipoate scavenging); Bacillus subtilis, Bacillus subtilis JH642 [Rasetto 2019]
- [glycine cleavage system H]-N6-octanoyl-L-lysine + a [lipoyl-carrier protein] <=> glycine cleavage system H + a [lipoyl-carrier protein]-N6-octanoyl-L-lysine; Bacillus subtilis, Bacillus subtilis 168 [Christensen 2011]

Substrates and products:
- [glycine cleavage system H]-N6-octanoyl-L-lysine + a [lipoyl-carrier protein] -> glycine cleavage system H + a [lipoyl-carrier protein]-N6-octanoyl-L-lysine; Bacillus subtilis, Bacillus subtilis JH642 [Rasetto 2019]

Function:
- metabolism (the enzyme LipL is essential to modify E2 subunits of branched chain ketoacid and pyruvate dehydrogenases during lipoate scavenging); Bacillus subtilis [Rasetto 2019]
- metabolism (the enzyme is required for lipoylation of the E2 subunits of pyruvate dehydrogenase and branched-chain 2-oxoacid dehydrogenase complexes. LipL facilitates lipoyl relay between E2 subunits and between H proteins, a property that potentially constitutes an adaptive response to nutrient scarcity in the host, as LipL is required for virulence during infection. LipL is involved in facilitating flexible lipoyl relay between proteins); Staphylococcus aureus [Teoh 2019]

Molecular weight:
- 31420 Da (calculated from amino acid sequence); Bacillus subtilis [Martin 2011, Christensen 2011]

Cloning:
- expressed in Escherichia coli; Bacillus subtilis [Christensen 2011]

Enzyme: EC 2.3.1.204: octanoyl-[GcvH]:protein N-octanoyltransferase.
Class: Transferases > Acyltransferases > Transferring groups other than aminoacyl groups
Synonyms: LIPL, octanoyl-[GcvH]:E2 amidotransferase, ywfL
MetaCyc pathways: lipoate biosynthesis and incorporation III (Bacillus)
Protein:
- Bacillus subtilis, Bacillus subtilis JH642 [Rasetto 2019]
- A0A0H2XIP4; Staphylococcus aureus, Staphylococcus aureus USA300 [Teoh 2019]
- lipL (P39648); Bacillus subtilis, Bacillus subtilis 168 [Martin 2011, Christensen 2011]
Names used:
- LIPL; Bacillus subtilis, Staphylococcus aureus [Martin 2011, Christensen 2011, Teoh 2019, Rasetto 2019]
- octanoyl-[GcvH]:E2 amidotransferase; Bacillus subtilis [Martin 2011, Christensen 2011]
- ywfL; Bacillus subtilis [Martin 2011]

References:
[Martin 2011] Martin, N.; Christensen, Q.H.; Mansilla, M.C.; Cronan, J.E.; de Mendoza, D. A novel two-gene requirement for the octanoyltransfer reaction of Bacillus subtilis lipoic acid biosynthesis (2011), Mol. Microbiol., 80, 335-349.
[Christensen 2011] Christensen, Q.H.; Martin, N.; Mansilla, M.C.; de Mendoza, D.; Cronan, J.E. A novel amidotransferase required for lipoic acid cofactor assembly in Bacillus subtilis (2011), Mol. Microbiol., 80, 350-363.
[Teoh 2019] Teoh, W.P.; Resko, Z.J.; Flury, S.; Alonzo, F. Dynamic relay of protein-bound lipoic acid in Staphylococcus aureus (2019), J. Bacteriol., 201, e00446-19 .
[Rasetto 2019] Rasetto, N.B.; Lavatelli, A.; Martin, N.; Mansilla, M.C. Unravelling the lipoyl-relay of exogenous lipoate utilization in Bacillus subtilis (2019), Mol. Microbiol., 112, 302-316 .